RHEA:45660: 1-octadecanoyl-2-(9Z,12Z-octadecadienoyl)-sn-glycero-3-phosphate + CTP + H(+) = 1-octadecanoyl-2-(9Z,12Z-octadecadienoyl)-sn-glycero-3-cytidine-5'-diphosphate + diphosphate

Left side:
- 1-octadecanoyl-2-(9Z,12Z-octadecadienoyl)-sn-glycero-3-phosphate [1-stearoyl-2-linoleoyl-sn-glycero-3-phosphate(2−)]: CHEBI:77098; formula C39H71O8P, charge -2; SMILES CCCCC/C=C\C/C=C\CCCCCCCC(=O)O[C@H](COC(=O)CCCCCCCCCCCCCCCCC)COP(=O)([O-])[O-]
- CTP [CTP(4−)]: CHEBI:37563; formula C9H12N3O14P3, charge -4; SMILES Nc1ccn([C@@H]2O[C@H](COP(=O)([O-])OP(=O)([O-])OP(=O)([O-])[O-])[C@@H](O)[C@H]2O)c(=O)n1
- H(+) [hydron]: CHEBI:15378; formula H, charge 1; SMILES [H+]
Right side:
- 1-octadecanoyl-2-(9Z,12Z-octadecadienoyl)-sn-glycero-3-cytidine-5'-diphosphate [CDP-1-stearoyl-2-linoleoyl-sn-glycerol(2−)]: CHEBI:85352; formula C48H83N3O15P2, charge -2; SMILES CCCCC/C=C\C/C=C\CCCCCCCC(=O)O[C@H](COC(=O)CCCCCCCCCCCCCCCCC)COP(=O)([O-])OP(=O)([O-])OC[C@H]1O[C@@H](n2ccc(N)nc2=O)[C@H](O)[C@@H]1O
- diphosphate [diphosphate(3−)]: CHEBI:33019; formula HO7P2, charge -3; SMILES O=P([O-])([O-])OP(=O)([O-])O
Reaction SMILES (left to right): CCCCC/C=C\C/C=C\CCCCCCCC(=O)O[C@H](COC(=O)CCCCCCCCCCCCCCCCC)COP(=O)([O-])[O-].NC1=NC(=O)N([C@@H]2O[C@H](COP(=O)([O-])OP(=O)([O-])OP(=O)([O-])[O-])[C@@H](O)[C@H]2O)C=C1.[H+]>>CCCCC/C=C\C/C=C\CCCCCCCC(=O)O[C@H](COC(=O)CCCCCCCCCCCCCCCCC)COP(=O)([O-])OP(=O)([O-])OC[C@H]1O[C@@H](N2C=CC(N)=NC2=O)[C@H](O)[C@@H]1O.O=P([O-])([O-])OP(=O)([O-])O
Status: approved, chemically balanced.

Enzymes curated in Swiss-Prot (7 proteins, 4 organisms):
- Homo sapiens (Human): CDS2, Phosphatidate cytidylyltransferase 2 (O95674; physiological direction left-to-right; experimental; PMID:25375833); CDS1, Phosphatidate cytidylyltransferase 1 (Q92903; physiological direction left-to-right; experimental; PMID:25375833)
- Bos taurus (Bovine): CDS2, Phosphatidate cytidylyltransferase 2 (A0JNC1; physiological direction left-to-right; by similarity)
- Mus musculus (Mouse): Cds1, Phosphatidate cytidylyltransferase 1 (P98191; physiological direction left-to-right; by similarity); Cds2, Phosphatidate cytidylyltransferase 2 (Q99L43; physiological direction left-to-right; by similarity)
- Rattus norvegicus (Rat): Cds1, Phosphatidate cytidylyltransferase 1 (O35052; physiological direction left-to-right; by similarity); Cds2, Phosphatidate cytidylyltransferase 2 (Q91XU8; physiological direction left-to-right; by similarity)

Literature: PMID:25375833
